Reaction: alpha-maltotriose (MNXM1104527) + D-maltose (MNXM1106000) = alpha-maltotetraose (MNXM1104617) + beta-D-glucose (MNXM1364060)
Mass and charge balanced.
Compounds:
- alpha-maltotriose (MNXM1104527; chebi:27931), C18H32O16, charge 0, SMILES OC[C@H]1O[C@H](O[C@H]2[C@H](O)[C@@H](O)[C@@H](O[C@H]3[C@H](O)[C@@H](O)[C@@H](O)O[C@@H]3CO)O[C@@H]2CO)[C@H](O)[C@@H](O)[C@@H]1O
- D-maltose (MNXM1106000; chebi:17306), C12H22O11, charge 0, SMILES OC[C@H]1O[C@H](O[C@H]2[C@H](O)[C@@H](O)C(O)O[C@@H]2CO)[C@H](O)[C@@H](O)[C@@H]1O
- alpha-maltotetraose (MNXM1104617; chebi:61988), C24H42O21, charge 0, SMILES OC[C@H]1O[C@H](O[C@H]2[C@H](O)[C@@H](O)[C@@H](O[C@H]3[C@H](O)[C@@H](O)[C@@H](O[C@H]4[C@H](O)[C@@H](O)[C@@H](O)O[C@@H]4CO)O[C@@H]3CO)O[C@@H]2CO)[C@H](O)[C@@H](O)[C@@H]1O
- beta-D-glucose (MNXM1364060; chebi:15903), C6H12O6, charge 0, SMILES OC[C@H]1O[C@@H](O)[C@H](O)[C@@H](O)[C@@H]1O

The same reaction in each source database:
- ModelSEED: Maltose + Amylotriose = beta-D-Glucose + Maltotetraose

Names: Disproportionating enzyme; 4-alpha-glucanotransferase; AMYLOMALT-RXN.c; D-enzyme; Dextrin glycosyltransferase; Oligo-1,4-1,4-glucantransferase; AMYLOMALT-RXN.d; AMYLOMALT-RXN; reac_182; rxn176_p
EC numbers: 2.4.1.25 (4-alpha-glucanotransferase)
Source identifiers: ModelSEED rxn19167, ModelSEED rxn19168, ModelSEED rxn30612, ModelSEED rxn32398
MetaNetX MNXR192509
